# 2 ATP + 2 L-Glutamine + 2 FMN <=> 2 AMP + 2 Diphosphate + 2 3-Amino-1,5-dihydropyridine-2,6-dione + 2 Reduced FMN
KEGG reaction R13353

Equation
2 ATP + 2 L-Glutamine + 2 FMN <=> 2 AMP + 2 Diphosphate + 2 3-Amino-1,5-dihydropyridine-2,6-dione + 2 Reduced FMN

Compounds
* ATP (C00002, C10H16N5O13P3)
* Diphosphate (C00013, H4P2O7)
* AMP (C00020, C10H14N5O7P)
* FMN (C00061, C17H21N4O9P)
* L-Glutamine (C00064, C5H10N2O3)
* Reduced FMN (C01847, C17H23N4O9P)
* 3-Amino-1,5-dihydropyridine-2,6-dione (C22943, C5H6N2O2)

Enzymes
* indigoidine synthase (EC 4.3.3.9)

Comment
* the first step of two-step reaction (see R13355, R13353+R13354)
